Receptor: KLRD1+KLRC3
Organism: Homo sapiens

Ligands in cell-cell communication lists:
HLA-E (HLA class I histocompatibility antigen, alpha chain E): listed by CellChatDB v2, CellPhoneDB v5; MHC-I signalling; cell-cell contact; Signaling by HLA; ligand-receptor; PMID 28484462